CACNA2D1: pathway-derived functional interactions
Reactome functional interaction network. Organism: Homo sapiens.

CACNA2D1 is functionally linked, without direction, to [same complex] CACNA1H, CACNB1, CACNB2, CACNB3, CACNG7, HSPG2.